Reaction: 1D-myo-inositol 1,4,5-trisphosphate + a 1,2-diacyl-sn-glycerol + H(+) = a 1,2-diacyl-sn-glycero-3-phospho-(1D-myo-inositol-4,5-bisphosphate) + H2O
Mass and charge balanced.

The same reaction in each source database:
- Rhea: a 1,2-diacyl-sn-glycero-3-phospho-(1D-myo-inositol-4,5-bisphosphate) + H2O = 1D-myo-inositol 1,4,5-trisphosphate + a 1,2-diacyl-sn-glycerol + H(+)

Names: phosphoinositide phospholipase C
EC numbers: 3.1.4.11 (phosphoinositide phospholipase C)
Source identifiers: Rhea 33179
MetaNetX MNXR166837
